# GPR158
Organism: Homo sapiens

Complexes listed under this subunit:
GPR158 x2 [PDB; PDB:7she, PDB:7ewl]